Organism: Oryza sativa

Steps in order:

(1) Mannokinase
Inputs: Man + ATP
Outputs: Man6P + ADP
Location: cytosol
Catalyst: Mannokinase, mannokinase activity (EC 2.7.1.7)
D-mannose is converted into mannose-6-phosphate by enzymatic activity of mannokinase.
Where:
  Man = D-mannopyranose
  Man6P = D-mannopyranose 6-phosphate(2-)
  Mannokinase = any of hexokinase 3 (LOC_OS01G71320) (HXK3), HXK10
Follows, from another pathway: GDP-D-mannose+H2O->GDP+mannose
Leads to: step 2
Leads on, in another pathway, to: Conversion of M6P to M1P; Conversion of F6P to M6P

(2) mannose-6-phosphate->fructose-6-phosphate
Inputs: Man6P
Outputs: Fru(6)P
Location: cytosol
Catalyst: mannose-6-phosphate isomerase, mannose-6-phosphate isomerase activity (EC 5.3.1.8)
Reversible conversion of fructose-6-phosphate to mannose-6-phosphate by the enzymatic activity of mannose-6-phosphate isomerase.
Where:
  Fru(6)P = beta-D-fructofuranose 6-phosphate(2-)
  mannose-6-phosphate isomerase = any of mannose-6-phosphate isomerase (Os01g0127900), mannose-6-phosphate isomerase (LOC_Os09g22090), mannose-6-phosphate isomerase (Os11g0600900)
Follows, from another pathway: Conversion of G6P to F6P

Participating genes (5): HXK10, HXK3, LOC_Os09g22090, Os01g0127900, Os11g0600900

These steps make up the pathway: Mannose degradation
Plant Reactome R-OSA-1119595; GO: mannose catabolic process (GO:0019309)

Part of: Carbohydrate metabolism

D-mannose degradation
Data source: RiceCyc